Il1rn (MGI:MGI:96547)
Organism: Mus musculus
Type: Gene Ontology causal activity model

Annotated activities:
- Il1rn acts causally upstream of or within lipid metabolic process [PMID 12975454]
- Il1rn acts causally upstream of or within insulin secretion [PMID 12975454]
Other statements:
- Il1rn (located in extracellular region (part of macrophage)) [PMID 15240711]
- Il1rn (located in vesicle) [PMID 15240711]